Plant Extracts (part 9 of 21)
Homo sapiens, Comparative Toxicogenomics Database, MeSH D010936

- Plant Extracts inhibits the reaction [Glucose results in decreased expression of IRS1 protein modified form] (PMID 24262486)
- Plant Extracts inhibits the reaction [Glucose results in decreased expression of IRS2 protein] (PMID 24262486)
- Plant Extracts inhibits the reaction [Glucose results in decreased expression of IRS2 protein modified form] (PMID 24262486)
- [Plant Extracts co-treated with Resveratrol] results in decreased expression of IRX1 mRNA (PMID 23557933)
- [Plant Extracts co-treated with Resveratrol] results in decreased expression of IRX3 mRNA (PMID 23557933)
- [Plant Extracts co-treated with Resveratrol] results in decreased expression of IRX5 mRNA (PMID 23557933)
- [Plant Extracts co-treated with Resveratrol] results in decreased expression of ISM2 mRNA (PMID 23557933)
- [Plant Extracts co-treated with Resveratrol] results in decreased expression of ISOC2 mRNA (PMID 23557933)
- [Plant Extracts co-treated with Resveratrol] results in increased expression of ISY1 mRNA (PMID 23557933)
- [Plant Extracts co-treated with Resveratrol] results in increased expression of ITFG2 mRNA (PMID 23557933)
- [Plant Extracts results in increased abundance of Cannabinoids] inhibits the reaction [TNF protein results in increased expression of ITGA1 mRNA] (PMID 31250491)
- [Plant Extracts results in increased abundance of Cannabinoids] inhibits the reaction [TNF protein results in decreased expression of ITGA3 mRNA] (PMID 31250491)
- [Plant Extracts co-treated with Resveratrol] results in increased expression of ITGA4 mRNA (PMID 23557933)
- [Plant Extracts results in increased abundance of Cannabinoids] inhibits the reaction [TNF protein results in decreased expression of ITGA4 mRNA] (PMID 31250491)
- [Plant Extracts results in increased abundance of Cannabinoids] inhibits the reaction [TNF protein results in increased expression of ITGA5 mRNA] (PMID 31250491)
- [Plant Extracts co-treated with Resveratrol] results in increased expression of ITGAV mRNA (PMID 23557933)
- [Plant Extracts results in increased abundance of Cannabinoids] inhibits the reaction [ITGB3 protein results in increased expression of ITGAV mRNA] (PMID 31250491)
- [Plant Extracts results in increased abundance of Cannabinoids] inhibits the reaction [TNF protein results in increased expression of ITGAV mRNA] (PMID 31250491)
- [Plant Extracts results in increased abundance of Cannabinoids] inhibits the reaction [TNF protein results in decreased expression of ITGB5 mRNA] (PMID 31250491)
- [Plant Extracts co-treated with Resveratrol] results in decreased expression of ITGBL1 mRNA (PMID 23557933)
- [Plant Extracts co-treated with Resveratrol] results in decreased expression of ITIH3 mRNA (PMID 23557933)
- [Plant Extracts co-treated with Resveratrol] results in decreased expression of ITIH5 mRNA (PMID 23557933)
- [Plant Extracts co-treated with Resveratrol] results in decreased expression of ITIH6 mRNA (PMID 23557933)
- [Plant Extracts co-treated with Resveratrol] results in increased expression of ITPA mRNA (PMID 23557933)
- [Plant Extracts co-treated with Resveratrol] results in increased expression of ITPR1 mRNA (PMID 23557933)
- [Plant Extracts co-treated with Resveratrol] results in increased expression of ITPR2 mRNA (PMID 23557933)
- [Plant Extracts co-treated with Resveratrol] results in increased expression of ITSN2 mRNA (PMID 23557933)
- [Plant Extracts co-treated with Resveratrol] results in increased expression of IVD mRNA (PMID 23557933)
- [Plant Extracts co-treated with Resveratrol] results in increased expression of IVNS1ABP mRNA (PMID 23557933)
- [Plant Extracts co-treated with Resveratrol] results in increased expression of IWS1 mRNA (PMID 23557933)
- [Plant Extracts co-treated with Resveratrol] results in decreased expression of IYD mRNA (PMID 23557933)
- [Plant Extracts co-treated with Resveratrol] results in decreased expression of IZUMO1R mRNA (PMID 23557933)
- [Plant Extracts co-treated with Resveratrol] results in decreased expression of IZUMO4 mRNA (PMID 23557933)
- [Plant Extracts co-treated with Resveratrol] results in increased expression of JADE1 mRNA (PMID 23557933)
- [Plant Extracts co-treated with Resveratrol] results in increased expression of JAK2 mRNA (PMID 23557933)
- [Plant Extracts co-treated with Resveratrol] results in increased expression of JKAMP mRNA (PMID 23557933)
- [Plant Extracts co-treated with Resveratrol] results in decreased expression of JMJD1C mRNA (PMID 23557933)
- [Plant Extracts co-treated with Resveratrol] results in decreased expression of JPH3 mRNA (PMID 23557933)
- [Plant Extracts co-treated with Resveratrol] results in decreased expression of JSRP1 mRNA (PMID 23557933)
- Plant Extracts inhibits the reaction [Lipopolysaccharides results in increased expression of and affects the localization of JUN protein] (PMID 29217270)
- Plant Extracts inhibits the reaction [Oxygen deficiency results in increased expression of JUN mRNA] (PMID 23452621)
- [Plant Extracts co-treated with Resveratrol] results in decreased expression of JUND mRNA (PMID 23557933)
- [Plant Extracts co-treated with Resveratrol] results in increased expression of KATNBL1 mRNA (PMID 23557933)
- [Plant Extracts co-treated with Resveratrol] results in increased expression of KATNIP mRNA (PMID 23557933)
- [Plant Extracts co-treated with Resveratrol] results in decreased expression of KAZALD1 mRNA (PMID 23557933)
- [Plant Extracts co-treated with Resveratrol] results in decreased expression of KBTBD11 mRNA (PMID 23557933)
- [Plant Extracts co-treated with Resveratrol] results in increased expression of KBTBD2 mRNA (PMID 23557933)
- [Plant Extracts co-treated with Resveratrol] results in increased expression of KCMF1 mRNA (PMID 23557933)
- [Plant Extracts co-treated with Resveratrol] results in decreased expression of KCNA1 mRNA (PMID 23557933)
- [Plant Extracts co-treated with Resveratrol] results in decreased expression of KCNA10 mRNA (PMID 23557933)
- [Plant Extracts co-treated with Resveratrol] results in decreased expression of KCNC1 mRNA (PMID 23557933)
- [Plant Extracts co-treated with Resveratrol] results in decreased expression of KCNC4 mRNA (PMID 23557933)
- [Plant Extracts co-treated with Resveratrol] results in decreased expression of KCNE5 mRNA (PMID 23557933)
- [Plant Extracts co-treated with Resveratrol] results in decreased expression of KCNF1 mRNA (PMID 23557933)
- [Plant Extracts co-treated with Resveratrol] results in decreased expression of KCNG2 mRNA (PMID 23557933)
- [Plant Extracts co-treated with Resveratrol] results in decreased expression of KCNG4 mRNA (PMID 23557933)
- [Plant Extracts co-treated with Resveratrol] results in decreased expression of KCNH4 mRNA (PMID 23557933)
- [Plant Extracts co-treated with Resveratrol] results in decreased expression of KCNIP3 mRNA (PMID 23557933)
- [Plant Extracts co-treated with Resveratrol] results in decreased expression of KCNJ10 mRNA (PMID 23557933)
- [Plant Extracts co-treated with Resveratrol] results in decreased expression of KCNJ14 mRNA (PMID 23557933)
- [Plant Extracts co-treated with Resveratrol] results in decreased expression of KCNJ4 mRNA (PMID 23557933)
- [Plant Extracts co-treated with Resveratrol] results in decreased expression of KCNJ5 mRNA (PMID 23557933)
- [Plant Extracts co-treated with Resveratrol] results in decreased expression of KCNJ9 mRNA (PMID 23557933)
- [Plant Extracts co-treated with Resveratrol] results in decreased expression of KCNK12 mRNA (PMID 23557933)
- [Plant Extracts co-treated with Resveratrol] results in decreased expression of KCNK16 mRNA (PMID 23557933)
- [Plant Extracts co-treated with Resveratrol] results in decreased expression of KCNK2 mRNA (PMID 23557933)
- [Plant Extracts co-treated with Resveratrol] results in decreased expression of KCNK4 mRNA (PMID 23557933)
- [Plant Extracts co-treated with Resveratrol] results in decreased expression of KCNN1 mRNA (PMID 23557933)
- [Plant Extracts co-treated with Resveratrol] results in decreased expression of KCNN2 mRNA (PMID 23557933)
- [Plant Extracts co-treated with Resveratrol] results in decreased expression of KCNQ1DN mRNA (PMID 23557933)
- [Plant Extracts co-treated with Resveratrol] results in decreased expression of KCNQ3 mRNA (PMID 23557933)
- [Plant Extracts co-treated with Resveratrol] results in decreased expression of KCNS1 mRNA (PMID 23557933)
- [Plant Extracts co-treated with Resveratrol] results in decreased expression of KCNT1 mRNA (PMID 23557933)
- [Plant Extracts co-treated with Resveratrol] results in decreased expression of KCNV2 mRNA (PMID 23557933)
- [Plant Extracts co-treated with Resveratrol] results in decreased expression of KCP mRNA (PMID 23557933)
- [Plant Extracts co-treated with Resveratrol] results in increased expression of KCTD10 mRNA (PMID 23557933)
- [Plant Extracts co-treated with Resveratrol] results in increased expression of KCTD5 mRNA (PMID 23557933)
- [Plant Extracts co-treated with Resveratrol] results in increased expression of KCTD9P2 mRNA (PMID 23557933)
- [Plant Extracts co-treated with Resveratrol] results in decreased expression of KDELR3 mRNA (PMID 23557933)
- [Plant Extracts co-treated with Resveratrol] results in decreased expression of KDF1 mRNA (PMID 23557933)
- [Plant Extracts co-treated with Resveratrol] results in increased expression of KDM1B mRNA (PMID 23557933)
- [Plant Extracts co-treated with Resveratrol] results in increased expression of KDM4C mRNA (PMID 23557933)
- [Plant Extracts co-treated with Resveratrol] results in increased expression of KDM5A mRNA (PMID 23557933)
- [Plant Extracts co-treated with Resveratrol] results in increased expression of KDM5B mRNA (PMID 23557933)
- [Plant Extracts co-treated with Resveratrol] results in increased expression of KDM5D mRNA (PMID 23557933)
- [Plant Extracts co-treated with Resveratrol] results in decreased expression of KDM6B mRNA (PMID 23557933)
- [Plant Extracts co-treated with Resveratrol] results in increased expression of KDM7A mRNA (PMID 23557933)
- Plant Extracts inhibits the reaction [tert-Butylhydroperoxide results in increased expression of KEAP1 protein] (PMID 27050144)
- [Plant Extracts results in decreased expression of KEAP1 protein] which results in increased chemical synthesis of Glutathione (PMID 21972102)
- [Resveratrol co-treated with Plant Extracts] inhibits the reaction [[Dietary Fats co-treated with Dietary Carbohydrates] results in increased expression of KEAP1 protein] (PMID 21289251)
- [Plant Extracts co-treated with Resveratrol] results in decreased expression of KHDC3L mRNA (PMID 23557933)
- [Plant Extracts co-treated with Resveratrol] results in decreased expression of KIAA0087 mRNA (PMID 23557933)
- [Plant Extracts co-treated with Resveratrol] results in increased expression of KIAA0232 mRNA (PMID 23557933)
- [Plant Extracts co-treated with Resveratrol] results in increased expression of KIAA0753 mRNA (PMID 23557933)
- [Plant Extracts co-treated with Resveratrol] results in increased expression of KIAA1191 mRNA (PMID 23557933)
- [Plant Extracts co-treated with Resveratrol] results in increased expression of KIAA1328 mRNA (PMID 23557933)
- [Plant Extracts co-treated with Resveratrol] results in decreased expression of KIAA1549L mRNA (PMID 23557933)
- [Plant Extracts co-treated with Resveratrol] results in increased expression of KIAA1586 mRNA (PMID 23557933)
- [Plant Extracts co-treated with Resveratrol] results in decreased expression of KIAA1614 mRNA (PMID 23557933)
- [Plant Extracts co-treated with Resveratrol] results in increased expression of KIDINS220 mRNA (PMID 23557933)
- [Plant Extracts co-treated with Resveratrol] results in increased expression of KIF15 mRNA (PMID 23557933)
- [Plant Extracts co-treated with Resveratrol] results in decreased expression of KIF19 mRNA (PMID 23557933)
- [Plant Extracts co-treated with Resveratrol] results in increased expression of KIF20B mRNA (PMID 23557933)
- [Plant Extracts co-treated with Resveratrol] results in increased expression of KIF22 mRNA (PMID 23557933)
- [Plant Extracts co-treated with Resveratrol] results in decreased expression of KIF26A mRNA (PMID 23557933)
- [Plant Extracts co-treated with Resveratrol] results in increased expression of KIF5B mRNA (PMID 23557933)
- [Plant Extracts co-treated with Resveratrol] results in decreased expression of KIRREL1 mRNA (PMID 23557933)
- [Plant Extracts co-treated with Resveratrol] results in decreased expression of KIRREL3-AS3 mRNA (PMID 23557933)
- [Plant Extracts co-treated with Resveratrol] results in decreased expression of KISS1 mRNA (PMID 23557933)
- [Plant Extracts co-treated with Resveratrol] results in decreased expression of KISS1R mRNA (PMID 23557933)
- [Plant Extracts co-treated with Resveratrol] results in increased expression of KLC1 mRNA (PMID 23557933)
- [Plant Extracts co-treated with Resveratrol] results in decreased expression of KLF1 mRNA (PMID 23557933)
- [Plant Extracts co-treated with Resveratrol] results in decreased expression of KLF14 mRNA (PMID 23557933)
- [Plant Extracts co-treated with Resveratrol] results in decreased expression of KLF16 mRNA (PMID 23557933)
- [Plant Extracts co-treated with Resveratrol] results in decreased expression of KLF17 mRNA (PMID 23557933)
- 2-(2-amino-3-methoxyphenyl)-4H-1-benzopyran-4-one inhibits the reaction [Plant Extracts results in increased expression of KLF5 protein] (PMID 21297082)
- [Plant Extracts co-treated with Resveratrol] results in increased expression of KLHDC1 mRNA (PMID 23557933)
- [Plant Extracts co-treated with Resveratrol] results in increased expression of KLHDC10 mRNA (PMID 23557933)
- [Plant Extracts co-treated with Resveratrol] results in increased expression of KLHDC2 mRNA (PMID 23557933)
- [Plant Extracts co-treated with Resveratrol] results in increased expression of KLHDC3 mRNA (PMID 23557933)
- [Plant Extracts co-treated with Resveratrol] results in decreased expression of KLHDC7A mRNA (PMID 23557933)
- [Plant Extracts co-treated with Resveratrol] results in decreased expression of KLHDC7B mRNA (PMID 23557933)
- [Plant Extracts co-treated with Resveratrol] results in decreased expression of KLHDC8A mRNA (PMID 23557933)
- [Plant Extracts co-treated with Resveratrol] results in increased expression of KLHL12 mRNA (PMID 23557933)
- [Plant Extracts co-treated with Resveratrol] results in decreased expression of KLHL17 mRNA (PMID 23557933)
- [Plant Extracts co-treated with Resveratrol] results in increased expression of KLHL18 mRNA (PMID 23557933)
- [Plant Extracts co-treated with Resveratrol] results in increased expression of KLHL20 mRNA (PMID 23557933)
- [Plant Extracts co-treated with Resveratrol] results in increased expression of KLHL24 mRNA (PMID 23557933)
- [Plant Extracts co-treated with Resveratrol] results in decreased expression of KLHL25 mRNA (PMID 23557933)
- [Plant Extracts co-treated with Resveratrol] results in decreased expression of KLHL33 mRNA (PMID 23557933)
- [Plant Extracts co-treated with Resveratrol] results in decreased expression of KLHL35 mRNA (PMID 23557933)
- [Plant Extracts co-treated with Resveratrol] results in increased expression of KLHL5 mRNA (PMID 23557933)
- [Plant Extracts co-treated with Resveratrol] results in increased expression of KLHL7 mRNA (PMID 23557933)
- [Plant Extracts co-treated with Resveratrol] results in increased expression of KLHL8 mRNA (PMID 23557933)
- [Plant Extracts co-treated with Resveratrol] results in decreased expression of KLK1 mRNA (PMID 23557933)
- [Plant Extracts co-treated with Resveratrol] results in decreased expression of KLK15 mRNA (PMID 23557933)
- [Plant Extracts co-treated with Resveratrol] results in decreased expression of KLK3 mRNA (PMID 23557933)
- Plant Extracts inhibits the reaction [Testosterone results in increased expression of KLK3 mRNA] (PMID 22101440)
- Plant Extracts inhibits the reaction [Testosterone results in increased expression of KLK3 protein] (PMID 22101440)
- [Plant Extracts co-treated with Resveratrol] results in decreased expression of KLK6 mRNA (PMID 23557933)
- [Plant Extracts co-treated with Resveratrol] results in increased expression of KMT5B mRNA (PMID 23557933)
- [Plant Extracts co-treated with Resveratrol] results in decreased expression of KNCN mRNA (PMID 23557933)
- [Plant Extracts co-treated with Resveratrol] results in increased expression of KNOP1 mRNA (PMID 23557933)
- [Plant Extracts co-treated with Resveratrol] results in increased expression of KNTC1 mRNA (PMID 23557933)
- [Plant Extracts co-treated with Resveratrol] results in decreased expression of KPLCE mRNA (PMID 23557933)
- [Plant Extracts co-treated with Resveratrol] results in increased expression of KPNA1 mRNA (PMID 23557933)
- [Plant Extracts co-treated with Resveratrol] results in increased expression of KPNA5 mRNA (PMID 23557933)
- [Plant Extracts co-treated with Resveratrol] results in increased expression of KPNB1 mRNA (PMID 23557933)
- [Plant Extracts co-treated with Resveratrol] results in increased expression of KRAS mRNA (PMID 23557933)
- [Plant Extracts co-treated with Resveratrol] results in decreased expression of KREMEN2 mRNA (PMID 23557933)
- [Plant Extracts co-treated with Resveratrol] results in increased expression of KRIT1 mRNA (PMID 23557933)
- AG 1879 inhibits the reaction [Plant Extracts results in decreased expression of KRT14 mRNA] (PMID 25051199)
- alpha-naphthoflavone inhibits the reaction [Plant Extracts results in decreased expression of KRT14 mRNA] (PMID 25051199)
- [Plant Extracts co-treated with Resveratrol] results in decreased expression of KRT14 mRNA (PMID 23557933)
- [Plant Extracts co-treated with Resveratrol] results in decreased expression of KRT16 mRNA (PMID 23557933)
- [Plant Extracts co-treated with Resveratrol] results in decreased expression of KRT32 mRNA (PMID 23557933)
- [Plant Extracts co-treated with Resveratrol] results in decreased expression of KRT33A mRNA (PMID 23557933)
- [Plant Extracts co-treated with Resveratrol] results in decreased expression of KRT36 mRNA (PMID 23557933)
- [Plant Extracts co-treated with Resveratrol] results in decreased expression of KRT71 mRNA (PMID 23557933)
- [Plant Extracts co-treated with Resveratrol] results in decreased expression of KRT75 mRNA (PMID 23557933)
- [Plant Extracts co-treated with Resveratrol] results in decreased expression of KRT83 mRNA (PMID 23557933)
- [Plant Extracts co-treated with Resveratrol] results in decreased expression of KRT85 mRNA (PMID 23557933)
- [Plant Extracts co-treated with Resveratrol] results in decreased expression of KRTAP10-1 mRNA (PMID 23557933)
- [Plant Extracts co-treated with Resveratrol] results in decreased expression of KRTAP10-10 mRNA (PMID 23557933)
- [Plant Extracts co-treated with Resveratrol] results in decreased expression of KRTAP10-11 mRNA (PMID 23557933)
- [Plant Extracts co-treated with Resveratrol] results in decreased expression of KRTAP10-12 mRNA (PMID 23557933)
- [Plant Extracts co-treated with Resveratrol] results in decreased expression of KRTAP10-2 mRNA (PMID 23557933)
- [Plant Extracts co-treated with Resveratrol] results in decreased expression of KRTAP10-4 mRNA (PMID 23557933)
- [Plant Extracts co-treated with Resveratrol] results in decreased expression of KRTAP10-6 mRNA (PMID 23557933)
- [Plant Extracts co-treated with Resveratrol] results in decreased expression of KRTAP10-7 mRNA (PMID 23557933)
- [Plant Extracts co-treated with Resveratrol] results in decreased expression of KRTAP10-8 mRNA (PMID 23557933)
- [Plant Extracts co-treated with Resveratrol] results in decreased expression of KRTAP1-1 mRNA (PMID 23557933)
- [Plant Extracts co-treated with Resveratrol] results in decreased expression of KRTAP12-2 mRNA (PMID 23557933)
- [Plant Extracts co-treated with Resveratrol] results in decreased expression of KRTAP12-3 mRNA (PMID 23557933)
- [Plant Extracts co-treated with Resveratrol] results in decreased expression of KRTAP12-4 mRNA (PMID 23557933)
- [Plant Extracts co-treated with Resveratrol] results in decreased expression of KRTAP13-3 mRNA (PMID 23557933)
- [Plant Extracts co-treated with Resveratrol] results in decreased expression of KRTAP13-4 mRNA (PMID 23557933)
- [Plant Extracts co-treated with Resveratrol] results in decreased expression of KRTAP17-1 mRNA (PMID 23557933)
- [Plant Extracts co-treated with Resveratrol] results in decreased expression of KRTAP19-1 mRNA (PMID 23557933)
- [Plant Extracts co-treated with Resveratrol] results in decreased expression of KRTAP19-3 mRNA (PMID 23557933)
- [Plant Extracts co-treated with Resveratrol] results in decreased expression of KRTAP20-4 mRNA (PMID 23557933)
- [Plant Extracts co-treated with Resveratrol] results in decreased expression of KRTAP2-1 mRNA (PMID 23557933)
- [Plant Extracts co-treated with Resveratrol] results in decreased expression of KRTAP2-4 mRNA (PMID 23557933)
- [Plant Extracts co-treated with Resveratrol] results in decreased expression of KRTAP3-1 mRNA (PMID 23557933)
- [Plant Extracts co-treated with Resveratrol] results in decreased expression of KRTAP4-1 mRNA (PMID 23557933)
- [Plant Extracts co-treated with Resveratrol] results in decreased expression of KRTAP4-11 mRNA (PMID 23557933)
- [Plant Extracts co-treated with Resveratrol] results in decreased expression of KRTAP4-12 mRNA (PMID 23557933)
- [Plant Extracts co-treated with Resveratrol] results in decreased expression of KRTAP4-2 mRNA (PMID 23557933)
- [Plant Extracts co-treated with Resveratrol] results in decreased expression of KRTAP4-3 mRNA (PMID 23557933)
- [Plant Extracts co-treated with Resveratrol] results in decreased expression of KRTAP4-4 mRNA (PMID 23557933)
- [Plant Extracts co-treated with Resveratrol] results in decreased expression of KRTAP4-5 mRNA (PMID 23557933)
- [Plant Extracts co-treated with Resveratrol] results in decreased expression of KRTAP4-8 mRNA (PMID 23557933)
- [Plant Extracts co-treated with Resveratrol] results in decreased expression of KRTAP4-9 mRNA (PMID 23557933)
- [Plant Extracts co-treated with Resveratrol] results in decreased expression of KRTAP5-1 mRNA (PMID 23557933)
- [Plant Extracts co-treated with Resveratrol] results in decreased expression of KRTAP5-10 mRNA (PMID 23557933)
- [Plant Extracts co-treated with Resveratrol] results in decreased expression of KRTAP5-11 mRNA (PMID 23557933)
- [Plant Extracts co-treated with Resveratrol] results in decreased expression of KRTAP5-4 mRNA (PMID 23557933)
- [Plant Extracts co-treated with Resveratrol] results in decreased expression of KRTAP5-5 mRNA (PMID 23557933)
- [Plant Extracts co-treated with Resveratrol] results in decreased expression of KRTAP5-7 mRNA (PMID 23557933)
- [Plant Extracts co-treated with Resveratrol] results in decreased expression of KRTAP6-1 mRNA (PMID 23557933)
- [Plant Extracts co-treated with Resveratrol] results in decreased expression of KRTAP6-2 mRNA (PMID 23557933)
- [Plant Extracts co-treated with Resveratrol] results in decreased expression of KRTAP6-3 mRNA (PMID 23557933)
- [Plant Extracts co-treated with Resveratrol] results in decreased expression of KRTAP7-1 mRNA (PMID 23557933)
- [Plant Extracts co-treated with Resveratrol] results in decreased expression of KRTAP9-3 mRNA (PMID 23557933)
- [Plant Extracts co-treated with Resveratrol] results in decreased expression of KRTAP9-8 mRNA (PMID 23557933)
- [Plant Extracts co-treated with Resveratrol] results in decreased expression of KSR2 mRNA (PMID 23557933)
- [Plant Extracts co-treated with Resveratrol] results in increased expression of KYNU mRNA (PMID 23557933)
- [Plant Extracts co-treated with Resveratrol] results in increased expression of LACTB mRNA (PMID 23557933)
- [Plant Extracts co-treated with Resveratrol] results in decreased expression of LAD1 mRNA (PMID 23557933)
- [Plant Extracts co-treated with Resveratrol] results in decreased expression of LAG3 mRNA (PMID 23557933)
- [Plant Extracts co-treated with Resveratrol] results in decreased expression of LAMA5 mRNA (PMID 23557933)
- [Plant Extracts co-treated with Resveratrol] results in decreased expression of LAMB1 mRNA (PMID 23557933)
- [Plant Extracts co-treated with Resveratrol] results in increased expression of LAMTOR3 mRNA (PMID 23557933)
- [Plant Extracts co-treated with Resveratrol] results in decreased expression of LAMTOR5 mRNA (PMID 23557933)
- [Plant Extracts co-treated with Resveratrol] results in increased expression of LAMTOR5 mRNA (PMID 23557933)
- [Plant Extracts co-treated with Resveratrol] results in increased expression of LARS1 mRNA (PMID 23557933)
- [Plant Extracts co-treated with Resveratrol] results in increased expression of LAS1L mRNA (PMID 23557933)
- [Plant Extracts co-treated with Resveratrol] results in decreased expression of LAT mRNA (PMID 23557933)
- [Plant Extracts co-treated with Resveratrol] results in increased expression of LAT2 mRNA (PMID 23557933)
- [Plant Extracts co-treated with Resveratrol] results in increased expression of LAX1 mRNA (PMID 23557933)
- [Plant Extracts co-treated with Resveratrol] results in decreased expression of LBP mRNA (PMID 23557933)
- [Plant Extracts co-treated with Resveratrol] results in increased expression of LBR mRNA (PMID 23557933)
- [Plant Extracts co-treated with Resveratrol] results in decreased expression of LBX1 mRNA (PMID 23557933)
- [Plant Extracts co-treated with Resveratrol] results in decreased expression of LBX2 mRNA (PMID 23557933)
- [Plant Extracts co-treated with Resveratrol] results in decreased expression of LCE1A mRNA (PMID 23557933)
- [Plant Extracts co-treated with Resveratrol] results in decreased expression of LCE1C mRNA (PMID 23557933)
- [Plant Extracts co-treated with Resveratrol] results in decreased expression of LCE1D mRNA (PMID 23557933)
- [Plant Extracts co-treated with Resveratrol] results in decreased expression of LCE1F mRNA (PMID 23557933)
- [Plant Extracts co-treated with Resveratrol] results in decreased expression of LCE2A mRNA (PMID 23557933)
- [Plant Extracts co-treated with Resveratrol] results in decreased expression of LCE2B mRNA (PMID 23557933)
- [Plant Extracts co-treated with Resveratrol] results in decreased expression of LCE2C mRNA (PMID 23557933)
- [Plant Extracts co-treated with Resveratrol] results in decreased expression of LCE3D mRNA (PMID 23557933)
- [Plant Extracts co-treated with Resveratrol] results in decreased expression of LCE3E mRNA (PMID 23557933)
- [Plant Extracts co-treated with Resveratrol] results in decreased expression of LCE4A mRNA (PMID 23557933)
- [Plant Extracts co-treated with Resveratrol] results in decreased expression of LCE5A mRNA (PMID 23557933)
- [Plant Extracts co-treated with Resveratrol] results in increased expression of LCMT2 mRNA (PMID 23557933)
- [Plant Extracts co-treated with Resveratrol] results in decreased expression of LCN10 mRNA (PMID 23557933)
- [Plant Extracts co-treated with Resveratrol] results in increased expression of LCORL mRNA (PMID 23557933)
- [Plant Extracts co-treated with Resveratrol] results in decreased expression of LCP2 mRNA (PMID 23557933)
- [Plant Extracts co-treated with Resveratrol] results in decreased expression of LCT mRNA (PMID 23557933)
- [Plant Extracts co-treated with Resveratrol] results in increased expression of LDHA mRNA (PMID 23557933)
- [Plant Extracts co-treated with Resveratrol] results in increased expression of LDHB mRNA (PMID 23557933)
- [Plant Extracts co-treated with Resveratrol] results in decreased expression of LDLRAD2 mRNA (PMID 23557933)
- [Plant Extracts co-treated with Resveratrol] results in decreased expression of LDOC1 mRNA (PMID 23557933)
- [Plant Extracts co-treated with Resveratrol] results in decreased expression of LEFTY2 mRNA (PMID 23557933)
- [Plant Extracts co-treated with Resveratrol] results in decreased expression of LELP1 mRNA (PMID 23557933)
- [Plant Extracts co-treated with Resveratrol] results in increased expression of LEO1 mRNA (PMID 23557933)
- [Plant Extracts co-treated with Resveratrol] results in decreased expression of LGALS8 mRNA (PMID 23557933)
- [Plant Extracts co-treated with Resveratrol] results in decreased expression of LGALS9B mRNA (PMID 23557933)
- [Plant Extracts co-treated with Resveratrol] results in decreased expression of LGALS9C mRNA (PMID 23557933)
- [Plant Extracts co-treated with Resveratrol] results in decreased expression of LGI3 mRNA (PMID 23557933)
- [Plant Extracts co-treated with Resveratrol] results in decreased expression of LHB mRNA (PMID 23557933)
- [Plant Extracts co-treated with Resveratrol] results in decreased expression of LHFPL4 mRNA (PMID 23557933)
- [Plant Extracts co-treated with Resveratrol] results in decreased expression of LHX6 mRNA (PMID 23557933)
- [Plant Extracts co-treated with Resveratrol] results in increased expression of LIG4 mRNA (PMID 23557933)
- [Plant Extracts co-treated with Resveratrol] results in decreased expression of LIME1 mRNA (PMID 23557933)
- [Plant Extracts co-treated with Resveratrol] results in decreased expression of LIN28A mRNA (PMID 23557933)
- [Plant Extracts co-treated with Resveratrol] results in increased expression of LIN7C mRNA (PMID 23557933)
- [Plant Extracts co-treated with Resveratrol] results in decreased expression of LINC00242 mRNA (PMID 23557933)
- [Plant Extracts co-treated with Resveratrol] results in decreased expression of LINC00315 mRNA (PMID 23557933)
- [Plant Extracts co-treated with Resveratrol] results in decreased expression of LINC00319 mRNA (PMID 23557933)
- [Plant Extracts co-treated with Resveratrol] results in decreased expression of LINC00326 mRNA (PMID 23557933)
- [Plant Extracts co-treated with Resveratrol] results in decreased expression of LINC00474 mRNA (PMID 23557933)
- [Plant Extracts co-treated with Resveratrol] results in decreased expression of LINC00477 mRNA (PMID 23557933)
- [Plant Extracts co-treated with Resveratrol] results in decreased expression of LINC00479 mRNA (PMID 23557933)
